Operon: pitA
Organism: Escherichia coli K-12 MG1655
Source: RegulonDB 14.5
Location: 3637642-3639141, forward strand
Promoter sequences: the transcription start is the capital letter

Genes in order:
1. pitA (b3493): metal phosphate:H+ symporter PitA

Transcription units:
- pitA, from promoter pitAp, start -30 from pitA, sequence atcaaaaaaagtctatatttcactttgcccgcgccgcgaaagtcactgataatgcgccgcGttcatgtcctcaaaatggcg; activated by FNR; repressed by MgrR. Weak evidence, PMID 19054109.
